Relations of Homo sapiens EZH1 in Comparative Toxicogenomics Database, through Pathway Commons
This database curates links between chemicals and genes. Its gene-to-gene pairs are inferred by rule, often only because both genes are linked to the same chemical, so the cited papers may not show a direct effect.

EZH1 has its expression controlled by NOG [PMID 27188386].
EZH1 is affected by FR900359 [PMID 37730182]; L-ascorbic acid [PMID 26424790]; Mercury [PMID 16823088]; N(alpha)-methyl-L-tryptophan [PMID 31054353]; Resveratrol [PMID 12002526]; Vitamin E [PMID 19244175]; belinostat [PMID 27188386]; benzo[a]pyrene [PMID 27901495]; bisphenol A [PMID 20170705, 25181051, 29275510, 30816183]; cisplatin [PMID 27392435, 27594783]; cyclosporin A [PMID 25562108]; dexamethasone [PMID 26424790]; disodium selenite [PMID 18175754]; dorsomorphin [PMID 27188386]; doxorubicin [PMID 29803840]; ellagic acid [PMID 12002526]; ethyl methanesulfonate [PMID 23649840]; glycerol 2-phosphate [PMID 26424790]; nickel atom [PMID 25583101]; phenylmercury acetate [PMID 26272509, 27188386]; trichostatin A [PMID 24935251]; urethane [PMID 28818685]; valproic acid [PMID 23179753, 24383497, 25064622, 25979313, 26272509, 27188386].